Organism: Salmonella typhimurium LT2
Source: RegPrecise 3
Regulator type: Transcription factor
Regulation mode: repressor
Size: 2 genes in 1 operons
Method: comparative genomics reconstruction; positions are relative to the first gene's start codon

Regulated operons:
- carA-carB. Site: ATTTGACCATTTGGTCCACT at -294 (score 6.5). Genes: carA (STM0066): Carbamoyl-phosphate synthase small chain (EC 6.3.5.5); carB (STM0067): Carbamoyl-phosphate synthase large chain (EC 6.3.5.5).

Regulon: RutR regulon
Biological process: Pyrimidine utilization
Effector: Uracil
Regulator family: TetR
Regulator locus tag: STM1122
Regulog: RutR - Enterobacteriales
